One subsystem of iMM904, a genome-scale metabolic model of Saccharomyces cerevisiae S288C: 20 reactions and 16 genes.

1. Cystathione b lyase  peroxisomal, EC 4.4.1.8
   L-Cystathionine + H2O => L-Homocysteine + Ammonium + Pyruvate  (peroxisome/glyoxysome)
   Genes: STR3

2. Homoserine O trans acetylase, EC 2.3.1.31
   Acetyl-CoA + L-Homoserine <=> O Acetyl L homoserine + Coenzyme A  (cytosol)
   Genes: MET2

3. O acetylhomoserine  thiol  lyase, EC 2.5.1.49
   O Acetyl L homoserine + Methanethiol => Acetate + H+ + L-Methionine  (cytosol)
   Genes: MET17

4. Methionine adenosyltransferase, EC 2.5.1.6
   ATP + H2O + L-Methionine => S-Adenosyl-L-methionine + Phosphate + Diphosphate  (cytosol)
   Genes: SAM2 or SAM1

5. Adenosylmethionine decarboxylase, EC 4.1.1.50
   S-Adenosyl-L-methionine + H+ => S-Adenosylmethioninamine + CO2  (cytosol)
   Genes: SPE2

6. Diphthine synthase, EC 2.1.1.98
   S-Adenosyl-L-methionine + 2 3 Carboxy 3 aminopropyl L histidine => S-Adenosyl-L-homocysteine + 2 3 Carboxy 3 methylammonio propyl L histidine + H+  (cytosol)
   Genes: DPH5

7. Adenosylhomocysteinase, EC 3.3.1.1
   S-Adenosyl-L-homocysteine + H2O => Adenosine + L-Homocysteine  (cytosol)
   Genes: SAH1

8. Methionine synthase, EC 2.1.1.13
   5-Methyltetrahydrofolate + L-Homocysteine => H+ + L-Methionine + 5,6,7,8-Tetrahydrofolate  (cytosol)
   Genes: MET6

9. 5 methyltetrahydropteroyltriglutamate homocysteine S methyltransferase, EC 2.1.1.14
   L-Homocysteine + 5 Methyltetrahydropteroyltri L glutamate => Tetrahydropteroyltri L glutamate + L-Methionine  (cytosol)
   Genes: MET6

10. O acetylhomoserine  thiol  lyase, EC 2.5.1.49
   O Acetyl L homoserine + Hydrogen sulfide => Acetate + H+ + L-Homocysteine  (cytosol)
   Genes: MET17

11. Metb1 (rev), EC 2.5.1.48
   O Acetyl L homoserine + L-Cysteine => Acetate + L-Cystathionine + H+  (cytosol)
   Genes: STR2

12. Cystathionine g lyase, EC 4.4.1.1
   L-Cystathionine + H2O => 2-Oxobutanoate + L-Cysteine + Ammonium  (cytosol)
   Genes: CYS3

13. O succinylhomoserine lyase  elimination   reversible, EC 4.2.99.9, 2.5.1.48
   H2O + O-Succinyl-L-homoserine <=> 2-Oxobutanoate + H+ + Ammonium + Succinate  (cytosol)
   Genes: YML082W

14. O-succinylhomoserine lyase (L-cysteine), EC 2.5.1.48
   L-Cysteine + O-Succinyl-L-homoserine => L-Cystathionine + H+ + Succinate  (cytosol)

15. Cystathionine b-lyase, EC 4.4.1.8
   L-Cystathionine + H2O => L-Homocysteine + Ammonium + Pyruvate  (cytosol)
   Genes: IRC7

16. 5  methylthioadenosine phosphorylase, EC 2.4.2.28
   5-Methylthioadenosine + Phosphate => 5-Methylthio-5-deoxy-D-ribose 1-phosphate + Adenine  (cytosol)
   Genes: MEU1

17. 5-methylthioribose-1-phosphate isomerase, EC 5.3.1.23
   5-Methylthio-5-deoxy-D-ribose 1-phosphate <=> 5-Methylthio-5-deoxy-D-ribulose 1-phosphate  (cytosol)

18. 5-Methylthio-5-deoxy-D-ribulose 1-phosphate dehydratase, EC 4.2.1.109
   5-Methylthio-5-deoxy-D-ribulose 1-phosphate => 2,3-diketo-5-methylthio-1-phosphopentane + H2O  (cytosol)

19. 2 3 diketo 5 methylthio 1 phosphopentane degradation reaction
   2,3-diketo-5-methylthio-1-phosphopentane + 3 H2O => 2-keto-4-methylthiobutyrate + Formate + 6 H+ + Phosphate  (cytosol)
   Genes: ADI1 and UTR4

20. 2-keto-4-methylthiobutyrate transamination, EC 2.6.1.57, 2.6.1.5
   2-keto-4-methylthiobutyrate + L-Glutamate => 2-Oxoglutarate + L-Methionine  (cytosol)

Genes: SAH1, MET17, SPE2, CYS3, IRC7, STR3, DPH5, ADI1, UTR4, MET2, MEU1, SAM2, SAM1, STR2, MET6, YML082W

Subsystem: Methionine Metabolism